Organism: Homo sapiens
Source: DIANA-TarBase

Experimentally supported targets (98):
- ACTN1 (actinin alpha 1)
- ALPK3 (alpha kinase 3)
- ANKRD13A (ankyrin repeat domain 13A)
- AQR (aquarius intron-binding spliceosomal factor)
- BAZ2A (bromodomain adjacent to zinc finger domain 2A)
- BCL7B (BAF chromatin remodeling complex subunit BCL7B)
- BRD4 (bromodomain containing 4)
- BTG2 (BTG anti-proliferation factor 2)
- C1orf198 (chromosome 1 open reading frame 198)
- CASP2 (caspase 2)
- CCND2 (cyclin D2)
- CDK4 (cyclin dependent kinase 4)
- CEP250 (centrosomal protein 250)
- CGN (cingulin)
- CHCHD2 (coiled-coil-helix-coiled-coil-helix domain containing 2)
- CLGN (calmegin)
- CTSB (cathepsin B)
- CYP1B1 (cytochrome P450 family 1 subfamily B member 1)
- DDX21 (DExD-box helicase 21)
- DNAJC6 (DnaJ heat shock protein family (Hsp40) member C6)
- DYNC1H1 (dynein cytoplasmic 1 heavy chain 1)
- EEIG1 (estrogen-induced osteoclastogenesis regulator 1)
- ELL2 (elongation factor for RNA polymerase II 2)
- FAT1 (FAT atypical cadherin 1)
- GID8 (GID complex subunit 8 homolog)
- GLMP (glycosylated lysosomal membrane protein)
- GNG4 (G protein subunit gamma 4)
- HERC1 (HECT and RLD domain containing E3 ubiquitin protein ligase family member 1)
- HSF2 (heat shock transcription factor 2)
- HSPA9 (heat shock protein family A (Hsp70) member 9)
- ILK (integrin linked kinase)
- ITGA3 (integrin subunit alpha 3)
- KCND3 (potassium voltage-gated channel subfamily D member 3)
- LARP1 (La ribonucleoprotein 1, translational regulator)
- MACF1 (microtubule actin crosslinking factor 1)
- MAPT (microtubule associated protein tau)
- MEIS2 (Meis homeobox 2)
- MGAT2 (alpha-1,6-mannosyl-glycoprotein 2-beta-N-acetylglucosaminyltransferase)
- MIA3 (MIA SH3 domain ER export factor 3)
- MLYCD (malonyl-CoA decarboxylase)
- MMD (monocyte to macrophage differentiation associated)
- MYBBP1A (MYB binding protein 1a)
- NCOR2 (nuclear receptor corepressor 2)
- NHLRC2 (NHL repeat containing 2)
- NMT1 (N-myristoyltransferase 1)
- NPLOC4 (NPL4 homolog, ubiquitin recognition factor)
- NUP214 (nucleoporin 214)
- OGT (O-linked N-acetylglucosamine (GlcNAc) transferase)
- P2RY1 (purinergic receptor P2Y1)
- PAAF1 (proteasomal ATPase associated factor 1)
- PBX1 (PBX homeobox 1)
- PCMTD1 (protein-L-isoaspartate (D-aspartate) O-methyltransferase domain containing 1)
- PICALM (phosphatidylinositol binding clathrin assembly protein)
- PIK3R1 (phosphoinositide-3-kinase regulatory subunit 1)
- PIM3 (Pim-3 proto-oncogene, serine/threonine kinase)
- PPME1 (protein phosphatase methylesterase 1)
- PTPN3 (protein tyrosine phosphatase non-receptor type 3)
- RABGGTA (Rab geranylgeranyltransferase subunit alpha)
- RASSF8 (Ras association domain family member 8)
- RNF216 (ring finger protein 216)
- RPL17 (ribosomal protein L17)
- RPL8 (ribosomal protein L8)
- RPS3 (ribosomal protein S3)
- SARAF (store-operated calcium entry associated regulatory factor)
- SEC31A (SEC31 homolog A, COPII component)
- SELENOI (selenoprotein I)
- SERPINA3 (serpin family A member 3)
- SLC11A2 (solute carrier family 11 member 2)
- SLC26A2 (solute carrier family 26 member 2)
- SLC30A7 (solute carrier family 30 member 7)
- SON (SON DNA and RNA binding protein)
- SPART (spartin)
- SPTBN1 (spectrin beta, non-erythrocytic 1)
- STK40 (serine/threonine kinase 40)
- STOX2 (storkhead box 2)
- SVIL (supervillin)
- SYNE2 (spectrin repeat containing nuclear envelope protein 2)
- TAB3 (TGF-beta activated kinase 1 (MAP3K7) binding protein 3)
- TACC1 (transforming acidic coiled-coil containing protein 1)
- TAOK1 (TAO kinase 1)
- TARS1 (threonyl-tRNA synthetase 1)
- TCP1 (t-complex 1)
- TJP1 (tight junction protein 1)
- TMEM126B (transmembrane protein 126B)
- TNRC6A (trinucleotide repeat containing adaptor 6A)
- TRIM2 (tripartite motif containing 2)
- TULP4 (TUB like protein 4)
- TYRO3 (TYRO3 protein tyrosine kinase)
- UBAP1 (ubiquitin associated protein 1)
- UBQLN1 (ubiquilin 1)
- USP34 (ubiquitin specific peptidase 34)
- VCAN (versican)
- WNT4 (Wnt family member 4)
- XPO6 (exportin 6)
- YWHAH (tyrosine 3-monooxygenase/tryptophan 5-monooxygenase activation protein eta)
- ZBTB33 (zinc finger and BTB domain containing 33)
- ZFP91 (ZFP91 zinc finger protein, atypical E3 ubiquitin ligase)
- ZNF26 (zinc finger protein 26)

microRNA: hsa-miR-520a-5p
